bisphenol A
Apostichopus japonicus, Comparative Toxicogenomics Database, MeSH C006780

Bisphenol A results in increased activity of protein:
- GPER1, TREH (PMID 37372083)

Bisphenol A results in increased phosphorylation of protein:
- MAPK1, MAPK3 (PMID 37372083)

Interactions in context:
- [bisphenol A results in increased activity of GPER1 protein] which results in increased phosphorylation of MAPK1 protein (PMID 37372083)
- [bisphenol A results in increased activity of GPER1 protein] which results in increased phosphorylation of MAPK3 protein (PMID 37372083)
- GPER1 protein results in increased susceptibility to bisphenol A (PMID 37372083)

Effects on cell and tissue processes:
- bisphenol A results in increased phosphofructokinase activity, in Ovary (PMID 37372083)
